Metabolic pathway of honokiol in cells that use a ras signaling schema
Honokiol, a Multifunctional Antiangiogenic and Antitumor Agent. Levi E. Fried, et al. Antioxid Redox Signal. 2009 May;11(5):1139-1148. PMC2842137, F1

Metabolic pathway of honokiol in cells that use a ras signaling schema. Honokiol acts on the ras-Rhoa complex to inhibit PLD expression. The inhibition of PLD expression then causes consequential apoptosis in cells. Honokiol can also act on cyclophilin D, via a loss of the p16ink4a pathway, which can induce necrosis or autophagy via two distinct pathways. The first is the cyclophilin D effect to upregulate Jnk1, causing bcl2 to phosphorylate, causing autophagy. The second is the effect on WT p53 and bcl2, which leads to mitochondrial permeability via the transition pore. The second route leads the breakdown of the cellular system and necrosis.
